Organism: Homo sapiens

Steps, following the curated links (steps without a link are placed after those that make their inputs):

Step 1. Conversion of palmitic acid to palmitoyl-CoA
Reaction: CoA-SH + PALM + ATP → AMP + PALM-CoA + H2O + PPi
Location: cytosol
Catalysed by: ACSL1,3,5,6 [endoplasmic reticulum membrane], long-chain fatty acid-CoA ligase activity (EC 6.2.1.3)
Membrane-associated acyl-CoA synthetase long-chain family members 1,3,5 and 6 (ACSL1,3,5,6) catalyse the conjugation of palmitate (PALM) with CoA to form palmitoyl-CoA (PALM-CoA). Human ACSL1 has not been characterized in detail, but available data suggest that it is associated specifically with the membrane of the endoplasmic reticulum and that it can act on oleic acid as well as on palmitic acid (Malhotra et al. 1999, Fujimoto et al. 2007, Gassler et al. 2007).
Where:
  CoA-SH = coenzyme A(4-)
  PALM = hexadecanoate
  PALM-CoA = palmitoyl-CoA(4-)
  ACSL1,3,5,6 = any of ACSL1, ACSL3, ACSL5, ACSL6
Evidence (PubMed): 10548543, 17379924, 17681178
Followed by: step 2

Step 2. ELOVL3,6,7 elongate PALM-CoA and Mal-CoA to 3OOD-CoA
Reaction: Mal-CoA + PALM-CoA + H+ → 3OOD-CoA + CoA-SH + CO2
Location: cytosol
Catalysed by: ELOVL3,6,7 [endoplasmic reticulum membrane], fatty acid elongase activity (EC 2.3.1.199)
The ER membrane-bound elongation of very long chain fatty acids proteins 3, 6 and 7 (ELOVL3,6,7) catalyse the condensation of palmitoyl-CoA (PALM-CoA) with malonyl-CoA (Mal-CoA) to form 3-oxooctadecanoyl-CoA (3OOD-CoA) (Shimamura et al. 2009, Ohno et al. 2010, Naganuma et al. 2011).
Where:
  Mal-CoA = malonyl-CoA(5-)
  3OOD-CoA = 3-oxooctadecanoyl-CoA(4-)
  ELOVL3,6,7 = any of ELOVL3, ELOVL6, ELOVL7
Evidence (PubMed): 20937905, 21959040, 19505953
Followed by: step 3

Step 3. HSD17B3,12 hydrogenates 3OOD-CoA to 3HODC-CoA
Reaction: NADPH + 3OOD-CoA + H+ → 3HODC-CoA + NADP+
Location: cytosol
Catalysed by: HSD17B3,12 [endoplasmic reticulum membrane], very-long-chain 3-oxoacyl-CoA reductase activity (EC 1.1.1.330)
Hydroxysteroid (17-beta) dehydrogenase 12 (HSD17B12) catalyzes the reaction of 3-oxooctadecanoyl-CoA (3-oxostearoyl-CoA) and NADPH + H+ to form 3-hydroxyoctadecanoyl-CoA and NADP+. This activity of HSD17B12 protein and its localization to the endoplasmic reticulum membrane were established in studies of transfected cells expressing the protein (Moon and Horton 2003). Based on the phenotypes of human subjects deficient in the enzyme, HSD17B3 is thought to catalyze the reduction of androstenedione to testosterone (Geissler et al. 1994). A detailed analysis of sequence similarities among the HSD17B protein family reveals close similarity of specificity-determining features of HSD17B12 and HSD12B3, making HSD17B3 a candidate to catalyze 3-OOD-CoA reduction as well (W. Pearson, unpublished, 2012).
Where:
  3HODC-CoA = 3-hydroxyoctadecanoyl-CoA(4-)
  HSD17B3,12 = any of HSD17B12, HSD17B3
Evidence (PubMed): 12482854, 8075637
Followed by: step 4

Step 4. PTPLs dehydrate VLC3HA-CoA to VLCTDA-CoA
Reaction: VLC3HA-CoA → 2,3-TE-CoA + H2O
Location: cytosol
Catalysed by: PTPLs [endoplasmic reticulum membrane], 3-hydroxyacyl-CoA dehydratase activity (EC 4.2.1.150, 4.2.1.74)
Very-long-chain (3R)-3-hydroxyacyl-CoA dehydratases 1-4 (PTPLA, B, D1 and D2 respectively, aka HACD1-4) mediate the dehydration step in VLCFA synthesis. A very-long-chain (3R)-3-hydroxyacyl-CoA (VLC3HA-CoA) is dehydrated to a very-long-chain 2,3-trans-enoyl CoA (2,3-TE-CoA) (Ikeda et al. 2008).
Where:
  VLC3HA-CoA = (R)-3-hydroxyacyl-CoA(4-)
  2,3-TE-CoA = 2,3-trans-enoyl CoA(4-)
  PTPLs = any of PTPLA (HACD1), PTPLB (HACD2), HACD3, HACD4
Evidence (PubMed): 18554506
Followed by: step 5

Step 5. TECR,TECRL dehydrogenate TOD-CoA to ST-CoA
Reaction: NADPH + TOD-CoA + H+ → ST-CoA + NADP+
Location: cytosol
Catalysed by: TECR,TECRL [endoplasmic reticulum membrane], very-long-chain fatty acyl-CoA dehydrogenase activity (EC 1.3.8.9)
Trans-2,3-enoyl-CoA reductase (TECR) catalyzes the reaction of trans-octadec-2-enoyl-CoA and NADPH + H+ to form stearoyl-CoA and NADP+. This activity of TECR protein and its localization to the endoplasmic reticulum membrane was established in studies of transfected cells expressing the protein (Moon and Horton 2003).
Where:
  TOD-CoA = trans-2-octadecenoyl-CoA(4-)
  ST-CoA = stearoyl-CoA(4-)
  TECR,TECRL = any of TECR, TECRL
Evidence (PubMed): 12482854
Leads on, in another pathway, to: SCD5 desaturates ST-CoA to OLE-CoA; SCD desaturates ST-CoA to OLE-CoA

Step 6. ACSL3,4 ligate CoA to AA to form AA-CoA
Reaction: AA + CoA-SH + ATP → AA-CoA + AMP + H2O + PPi
Location: cytosol
Catalysed by: ACSL3,4 [endoplasmic reticulum membrane], long-chain fatty acid-CoA ligase activity (EC 6.2.1.3)
Acyl-CoA synthetase long-chain family member 4 (ACSL4) associated with the endoplasmic reticulum membrane catalyses the conjugation of arachidonate (AA) with CoA to form arachidonyl-CoA (AA-CoA) (Longo et al. 2003, Meloni et al. 2003). By similarity, ACSL3 can also preferentially conjugate CoA on to AA (Yao & Ye 2008). These enzymes are involved in the activation of long-chain fatty acids for both synthesis of cellular lipids, and degradation via beta-oxidation.
Where:
  AA = arachidonate
  AA-CoA = arachidonoyl-CoA(4-)
  ACSL3,4 = any of ACSL4, ACSL3
Evidence (PubMed): 11889465, 12525535, 18003621
Followed by: step 7

Step 7. ELOVL1,2,3,5 elongate AA-CoA and Mal-CoA to 3ODCT-CoA
Reaction: Mal-CoA + AA-CoA + H+ → CoA-SH + CO2 + 3ODCT-CoA
Location: cytosol
Catalysed by: ELOVL1,2,3,5 [endoplasmic reticulum membrane], fatty acid elongase activity (EC 2.3.1.199)
Elongation of very long chain fatty acids proteins 1, 2, 3 and 5 (ELOVL1,2,3,5) catalyse the elongation of arachidonyl-CoA (AA-CoA) and malonyl-CoA (Mal-CoA) to form 3-oxo-(7,10,13,16)-docosatetraenoyl-CoA (3ODCT-CoA) (Leonard et al. 2002, Ohno et al. 2010).
Where:
  3ODCT-CoA = (7Z,10Z,13Z,16Z)-3-oxodocosatetraenoyl-CoA(4-)
  ELOVL1,2,3,5 = any of ELOVL1, ELOVL2, ELOVL3, ELOVL5
Evidence (PubMed): 20937905, 12371743

Step 8. ACSF3 ligates CoA-SH to VLCFA
Reaction: ATP + CoA + VLCFA → VLCFA-CoA + AMP + PPi
Location: mitochondrial matrix
Catalysed by: ACSF3, very long-chain fatty acid-CoA ligase activity
Acyl-coenzyme A synthetases (ACSs) catalyse the activation of fatty acids by thioesterification to CoA, the fundamental initial reaction in fatty acid metabolism. Mitochondrial acyl-CoA synthetase family member 3 (ACSF3) preferentially ligates CoA-SH to very long-chain fatty acids (VLCFA), around C24 in length (Watkins et al. 2007).
Where:
  CoA = coenzyme A(4-)
  VLCFA = very long-chain fatty acid anion
  VLCFA-CoA = very long-chain fatty acyl-CoA(4-)
Evidence (PubMed): 17762044

Step 9. ELOVL7 elongates ICS-CoA and Mal-CoA to 3ODC-CoA
Reaction: Mal-CoA + ICS-CoA + H+ → 3ODC-CoA + CoA-SH + CO2
Location: cytosol
Catalysed by: ELOVL7 [endoplasmic reticulum membrane], fatty acid elongase activity (EC 2.3.1.199)
Elongation of very long chain fatty acids protein 7 (ELOVL7) catalyzes the reaction of arachidoyl-CoA (C20:0) and malonyl-CoA to form 3-oxobehenoyl-CoA, CO2, and CoASH. ELOVL7 is localized to the endoplasmic reticulum in transfected cells expressing the cloned cDNA (Tamura et al. 2009).
Where:
  ICS-CoA = icosanoyl-CoA(4-)
  3ODC-CoA = 3-oxodocosanoyl-CoA(4-)
Evidence (PubMed): 19826053

Step 10. SLC27A3 ligates CoA-SH to VLCFA
Reaction: ATP + CoA + VLCFA → VLCFA-CoA + AMP + PPi
Location: mitochondrial matrix
Catalysed by: SLC27A3, very long-chain fatty acid-CoA ligase activity
Acyl-coenzyme A synthetases catalyse the activation of fatty acids by thioesterification to CoA, the fundamental initial reaction in fatty acid oxidation. Members of the long chain acyl-coenzyme A synthetases (ACSVL) subfamily were originally thought to be fatty acid transport proteins (FATPs), hence their approved gene names and symbols are “solute carrier family 27 (fatty acid transporter) member x" (SLC27Ax) but their transport function has never been proven. Instead, their amino acid sequence contains two highly conserved motifs characteristic of acyl-CoA synthetases. Long-chain fatty acid transport protein 3 (SLC27A3, aka ACSVL3, FATP3) preferentially ligates CoA-SH to very long-chain fatty acids (VLCFA) (Watkins et al. 2007). The activity of human SLC27A3 is inferred from mouse Slc27a3 functional studies (Pei et al. 2004).
Evidence (PubMed): 15469937, 17762044

Step 11. ACSBG1,2 ligates CoA-SH to VLCFA, forming VLCFA-CoA
Reaction: VLCFA + CoA-SH + ATP → AMP + VLCFA-CoA + PPi
Location: cytosol
Catalysed by: ACSBG1,2, very long-chain fatty acid-CoA ligase activity
Long-chain fatty acid-CoA ligases 1 and 2 (ACSBG1 and 2) are capable of activating very long-chain fatty acids (VLCFA) and are thought to play a role in fatty acid metabolism in the brain (ACSBG1 and 2) (Steinberg et al. 2000, Pei et al. 2003), and testes (ACSBG2) (Pei et al. 2006).
Where:
  ACSBG1,2 = any of ACSBG1, ACSBG2
Evidence (PubMed): 10954726, 16371355, 12975357

Step 12. ELOVL1,4 elongate TCS-CoA and Mal-CoA to 3OHC-CoA
Reaction: Mal-CoA + TCS-CoA + H+ → CoA-SH + CO2 + 3OHC-CoA
Location: cytosol
Catalysed by: ELOVL1,4 [endoplasmic reticulum membrane], fatty acid elongase activity (EC 2.3.1.199)
Elongation of very long chain fatty acids proteins 1, 4 (ELOVL1,4) catalyse the elongation of lignoceroyl-CoA (TCS-CoA) and malonyl-CoA (Mal-CoA) to form 3-oxocerotoyl-CoA (3OHC-CoA). ELOVL4 is abundant in retinal cells, where it is localized to the endoplasmic reticulum membrane (Grayson & Molday 2005). The catalytic activity of ELOVL4 has not been examined directly but is inferred from that of the homologous mouse protein, which is also active on polyunsaturated fatty acids (PUFAs) (PUFAs) (Agbada et al. 2008).
Where:
  TCS-CoA = tetracosanoyl-CoA(4-)
  3OHC-CoA = 3-oxohexacosanoyl-CoA(4-)
  ELOVL1,4 = any of ELOVL1, ELOVL4
Evidence (PubMed): 16036915, 18728184

Participating genes (24): ACSBG1, ACSBG2, ACSF3, ACSL1, ACSL3, ACSL4, ACSL5, ACSL6, ELOVL1, ELOVL2, ELOVL3, ELOVL4, ELOVL5, ELOVL6, ELOVL7, HACD1, HACD2, HACD3, HACD4, HSD17B12, HSD17B3, SLC27A3, TECR, TECRL

Pathway: Synthesis of very long-chain fatty acyl-CoAs
Reactome R-HSA-75876; GO: long-chain fatty-acyl-CoA biosynthetic process (GO:0035338)

Parent pathway: Fatty acyl-CoA biosynthesis

Very long-chain fatty acids (VLCFA), ones with more than 20 carbon atoms, have diverse physiological roles, notably as components of ceramides in membrane lipids and as precursors of the eicosanoid hormones that play central roles in the generation and resolution of inflammatory responses. Saturated and monounsaturated VLCFAs can be synthesized by elongation of palmitic acid synthesized de novo or derived from the diet. Polyunsaturated VLCFAs are synthesized from dietary linoleic and linolenic acids - humans lack the desaturase enzymes to synthesize these molecules from stearate.
Chemically, the elongation process that yields VLCFA parallels the one by which palmitate (16 carbons) or stearate (18 carbons) are synthesized de novo from acetate. The starting fatty acid is activated by conjugation with coenzyme A (CoA-SH), condensed with malonyl-CoA to form a 3-oxoacyl CoA containing two more carbon atoms than the starting long chain fatty acyl CoA and CO2, reduced with NADPH to a 3-hydroxyacyl CoA, dehydrated to a trans 2,3-enoyl-CoA, and reduced with NADPH to yield a fatty acyl-CoA two carbons longer than the starting one.
The process differs from the de novo one in that the enzymatic activities resposible for each step are expressed by different proteins associated with the endoplasmic reticulum membrane, not by separate domains of a single multifunctional cytosolic protein. In humans, activation is catalyzed by one of five acyl-CoA synthetase long-chain (ACSL) enzymes, conjugation by one of seven elongation of very long chain fatty acids (ELOVL) proteins, reduction by one of two HSB17B estradiol dehydrogenases, dehydration by one of four protein tyrosine phosphatase-like / 3-hydroxyacyl-CoA dehydratase (PTPL / HACD) proteins, and reduction by one of two trans-2,3-enoyl-CoA reductase (TECR) proteins. Members of the four enzyme families differ in their tissue-specific expression patterns and in their substrate preferences (chain length, degree of saturation), leading to tissue-specific complements of VLCA (Jakobsson et al. 2006; Kihara 2012; Nugteren 1965; Sassa & Kihara 2014).
Here the full two-carbon elongation cycle to form stearate from palmitate is annotated, as well as the activation and condensation steps for elongation of arachidonate, the 20-carbon unsaturated fatty acid that plays a central role in the synthesis of prostaglandins and related hormones.
Evidence (PubMed): 16564093, 22984005, 24753812